Heart contraction enabled by fbn1 Drer
Organism: Danio rerio
Type: Gene Ontology causal activity model

Activities:
1. activity of fbn1 [PMID 40128660]
   is causally upstream of or within heart contraction [PMID 40128660]

2. activity of fbn1 [PMID 40128660]
   is causally upstream of or within regulation of angiogenesis [PMID 40128660]

3. activity of fbn1 [PMID 40128660]
   is causally upstream of or within regulation of cartilage development [PMID 40128660]

Gene products: fbn1